Phenethyl acetate (cpd09075) in ModelSEED biochemistry

formula C10H12O2, charge 0, mass 164.0; SMILES CC(=O)OCCc1ccccc1; InChIKey MDHYEMXUFSJLGV-UHFFFAOYSA-N

Synonyms: 2-Phenylethyl acetate; 2-phenethyl acetate; 2-phenylethyl acetate; 2-phenylethyl ester; acetic acid beta-phenylethyl ester; acetic acid, 2-phenylethyl ester; acetic acid, phenethyl ester; benzylcarbinyl acetate

KEGG C12303; MetaCyc CPD-14529; ChEBI 31988; BiGG pheac

Formed in:
- Acetyl-CoA + 2-phenylethanol <=> CoA + Phenethyl acetate (rxn13371, EC 2.3.1.224, 2.3.1.84)
- Phenethyl acetate [inside] <=> Phenethyl acetate [outside] (rxn13377)
Consumed in:
- H2O + Phenethyl acetate => Acetate + H+ + 2-phenylethanol (rxn41874)